gibberellin A₁₂ biosynthesis

Organism: Arabidopsis thaliana
Source: AraCyc PMN 17

Identifier: PWY-5034
Pathway class: Gibberellin and Gibberellin Precursor Biosynthesis
Part of: superpathway of gibberellin GA₁₂ biosynthesis
Linked pathways: gibberellin A12 -> gibberellin biosynthesis I (non C-3, non C-13 hydroxylation) -> gibberellin biosynthesis II (early C-3 hydroxylation) -> gibberellin biosynthesis III (early C-13 hydroxylation); ent-kaurene -> ent-kaurene biosynthesis I
References: PMID 12805613

Summary:
Supporting evidence for this pathway in Arabidopsis thaliana col: This pathway is on the list of Ubiquitous Plant Pathways (UPP) that was generated for the COMET project, which includes pathways that are thought to be present in all or most land plants. All UPP pathways are automatically imported into databases regardless of Pathologic predictions. Summary from MetaCyc: General Background Gibberellins (GAs) are plant hormones that regulate growth and influence various developmental processes, including stem elongation, germination, dormancy, flowering, sex expression, enzyme induction, and leaf and fruit senescence. All known gibberellins are diterpenoid acids that are synthesized by the terpenoid pathway in plastids and then modified in the endoplasmic reticulum and cytosol until they reach their biologically-active form (see superpathway of gibberellin biosynthesis). The gibberellins are named GA1 through GAn in order of discovery. All gibberellins have either 19 or 20 carbon units grouped into either four or five ring systems (see gibberellin A12 and gibberellin A9, respectively). The fifth ring is a lactone ring. GAs containing a tetracyclic ent-gibberellane structure (gibberellin A12) are called C20-GAs, whereas GAs containing a pentacyclic 20-nor-ent-gibberellane structure (gibberellin A9) are called C19-GAs. C20-GAs do not usually have biological activity but can be metabolized to active C19-GAs (note that not all C19-GAs are bioactive). Gibberellin A12 (GA12) is a branch point gibberellin in higher plants that undergoes further various oxidations and cyclizations to form the whole spectrum of gibberellins. About This Pathway The conversion of ent-kaurene into gibberellin A12 (GA12) is the second step in the gibberellin biosynthesis pathway. In higher plants, this process occurs in the endoplasmic reticulum. This conversion requires six oxidation steps, which are performed by two multifunctional enzymes: EC 1.14.14.86, a membrane-associated cytochrome P450 monooxygenase, and EC 1.14.14.107, another cytochrome P450. The former catalyzes the sequential oxidation of the C-19 methyl group of ent-kaurene via the alcohol and the aldehyde to the carboxylic acid ent-7α-hydroxykaur-16-en-19-oate; the latter catalyzes three successive oxidations of C-7. The second step includes a ring-B contraction from six C atoms to five, producing the gibbane skeleton.

Steps:
1. ent-kaurene + dioxygen + a reduced [NADPH-hemoprotein reductase] => ent-kaurenol + H2O + an oxidized [NADPH-hemoprotein reductase] (EC 1.14.13.78; 1.14.13.78-RXN)
   enzyme: ent-kaurene oxidase, encoded by GA3 (AT5G25900); evidence: PMID 11722763, 9671797, 9952446. Note: The Arabidopsis GA3 gene was expressed in yeast and shown to encode for an enzyme (KO, ent-kaurene oxidase) catalyzing the three steps of the gibberellin biosynthesis pathway from ent-kaurene to ent-kaurenoic acid (KA) [PMID 9952446]. Those three steps, involving the sequential triple hydroxylation of the same carbon position (C-19 methyl group), go as follows: ent-kaurene to ent-kaurenol (step1) to ent-kaurenal (step2) to KA (step3).
2. ent-kaurenol + a reduced [NADPH-hemoprotein reductase] + dioxygen => ent-kaurenal + an oxidized [NADPH-hemoprotein reductase] + H2O (EC 1.14.13.78; RXN-5242)
   enzyme: ent-kaurene oxidase, encoded by GA3 (AT5G25900); evidence: PMID 11722763, 9671797, 9952446. Note: The Arabidopsis GA3 gene was expressed in yeast and shown to encode for an enzyme (KO, ent-kaurene oxidase) catalyzing the three steps of the gibberellin biosynthesis pathway from ent-kaurene to ent-kaurenoic acid (KA) [PMID 9952446]. Those three steps, involving the sequential triple hydroxylation of the same carbon position (C-19 methyl group), go as follows: ent-kaurene to ent-kaurenol (step1) to ent-kaurenal (step2) to KA (step3).
3. ent-kaurenal + a reduced [NADPH-hemoprotein reductase] + dioxygen => ent-kaur-16-en-19-oate + an oxidized [NADPH-hemoprotein reductase] + H2O + H+ (EC 1.14.13.78; RXN-7580)
   enzyme: ent-kaurene oxidase, encoded by GA3 (AT5G25900); evidence: PMID 11722763, 9671797, 9952446. Note: The Arabidopsis GA3 gene was expressed in yeast and shown to encode for an enzyme (KO, ent-kaurene oxidase) catalyzing the three steps of the gibberellin biosynthesis pathway from ent-kaurene to ent-kaurenoic acid (KA) [PMID 9952446]. Those three steps, involving the sequential triple hydroxylation of the same carbon position (C-19 methyl group), go as follows: ent-kaurene to ent-kaurenol (step1) to ent-kaurenal (step2) to KA (step3).
4. ent-kaur-16-en-19-oate + dioxygen + a reduced [NADPH-hemoprotein reductase] => ent-7α-hydroxykaur-16-en-19-oate + H2O + an oxidized [NADPH-hemoprotein reductase] (EC 1.14.13.79; 1.14.13.79-RXN)
   enzyme: ent-kaurenoate oxidase, encoded by KAO1 (AT1G05160); evidence: PMID 11172076. Note: The Arabidopsis KAO1 gene was expressed in yeast and shown to encode for an enzyme (KAO, ent-kaurenoic acid oxidase) catalyzing the three steps of the gibberellin biosynthesis pathway from ent-kaurenoic acid to GA12 [PMID 11172076]. Those three steps, involving the sequential triple hydroxylation at carbon positions C-7 and C-6, go as follows: KA to ent-7α-hydroxy kaurenoic acid (7OH-KA) (step1) to GA12-aldehyde (step2) to GA12 (step3). KAO1, heterologously expressed in yeast was shown to convert KA to 7OH-KA and GA12; GA12-aldehyde was not detected but, when used as a substrate, was converted to GA12 [PMID 11172076]. This C-7 enzyme belongs to the superfamily of CYP88A cytochrome P450s. The enzyme has not been purified to homogeneity for kinetic studies.
   enzyme: ent-kaurenoate oxidase, encoded by KAO2 (AT2G32440); evidence: PMID 11172076. Note: The Arabidopsis KAO2 gene was expressed in yeast and shown to encode for an enzyme (KAO, ent-kaurenoic acid oxidase) catalyzing the three steps of the gibberellin biosynthesis pathway from ent-kaurenoic acid (KA) to GA12 [PMID 11172076]. Those three steps, involving the sequential triple hydroxylation at carbon positions C-7 and C-6, go as follows: KA to ent-7α-hydroxy kaurenoic acid (7OH-KA) (step1) to GA12-aldehyde (step2) to GA12 (step3). KAO2, heterologously expressed in yeast was shown to convert KA to 7OH-KA and GA12; GA12-aldehyde was not detected [PMID 11172076]. This C-7 oxidase belongs to the superfamily of CYP88A cytochrome P450s. The enzyme has not been purified to homogeneity for kinetic studies.
5. ent-7α-hydroxykaur-16-en-19-oate + a reduced [NADPH-hemoprotein reductase] + dioxygen => gibberellin A12-aldehyde + an oxidized [NADPH-hemoprotein reductase] + H2O (EC 1.14.13.79; RXN1F-160)
   enzyme: ent-kaurenoate oxidase, encoded by KAO1 (AT1G05160); evidence: PMID 11172076. Note: The Arabidopsis KAO1 gene was expressed in yeast and shown to encode for an enzyme (KAO, ent-kaurenoic acid oxidase) catalyzing the three steps of the gibberellin biosynthesis pathway from ent-kaurenoic acid to GA12 [PMID 11172076]. Those three steps, involving the sequential triple hydroxylation at carbon positions C-7 and C-6, go as follows: KA to ent-7α-hydroxy kaurenoic acid (7OH-KA) (step1) to GA12-aldehyde (step2) to GA12 (step3). KAO1, heterologously expressed in yeast was shown to convert KA to 7OH-KA and GA12; GA12-aldehyde was not detected but, when used as a substrate, was converted to GA12 [PMID 11172076]. This C-7 enzyme belongs to the superfamily of CYP88A cytochrome P450s. The enzyme has not been purified to homogeneity for kinetic studies.
   enzyme: ent-kaurenoate oxidase, encoded by KAO2 (AT2G32440); evidence: PMID 11172076. Note: The Arabidopsis KAO2 gene was expressed in yeast and shown to encode for an enzyme (KAO, ent-kaurenoic acid oxidase) catalyzing the three steps of the gibberellin biosynthesis pathway from ent-kaurenoic acid (KA) to GA12 [PMID 11172076]. Those three steps, involving the sequential triple hydroxylation at carbon positions C-7 and C-6, go as follows: KA to ent-7α-hydroxy kaurenoic acid (7OH-KA) (step1) to GA12-aldehyde (step2) to GA12 (step3). KAO2, heterologously expressed in yeast was shown to convert KA to 7OH-KA and GA12; GA12-aldehyde was not detected [PMID 11172076]. This C-7 oxidase belongs to the superfamily of CYP88A cytochrome P450s. The enzyme has not been purified to homogeneity for kinetic studies.
6. gibberellin A12-aldehyde + a reduced [NADPH-hemoprotein reductase] + dioxygen => gibberellin A12 + an oxidized [NADPH-hemoprotein reductase] + H2O + H+ (EC 1.14.13.79; RXN1F-161)
   enzyme: ent-kaurenoate oxidase, encoded by KAO1 (AT1G05160); evidence: PMID 11172076. Note: The Arabidopsis KAO1 gene was expressed in yeast and shown to encode for an enzyme (KAO, ent-kaurenoic acid oxidase) catalyzing the three steps of the gibberellin biosynthesis pathway from ent-kaurenoic acid to GA12 [PMID 11172076]. Those three steps, involving the sequential triple hydroxylation at carbon positions C-7 and C-6, go as follows: KA to ent-7α-hydroxy kaurenoic acid (7OH-KA) (step1) to GA12-aldehyde (step2) to GA12 (step3). KAO1, heterologously expressed in yeast was shown to convert KA to 7OH-KA and GA12; GA12-aldehyde was not detected but, when used as a substrate, was converted to GA12 [PMID 11172076]. This C-7 enzyme belongs to the superfamily of CYP88A cytochrome P450s. The enzyme has not been purified to homogeneity for kinetic studies.
   enzyme: ent-kaurenoate oxidase, encoded by KAO2 (AT2G32440); evidence: PMID 11172076. Note: The Arabidopsis KAO2 gene was expressed in yeast and shown to encode for an enzyme (KAO, ent-kaurenoic acid oxidase) catalyzing the three steps of the gibberellin biosynthesis pathway from ent-kaurenoic acid (KA) to GA12 [PMID 11172076]. Those three steps, involving the sequential triple hydroxylation at carbon positions C-7 and C-6, go as follows: KA to ent-7α-hydroxy kaurenoic acid (7OH-KA) (step1) to GA12-aldehyde (step2) to GA12 (step3). KAO2, heterologously expressed in yeast was shown to convert KA to 7OH-KA and GA12; GA12-aldehyde was not detected [PMID 11172076]. This C-7 oxidase belongs to the superfamily of CYP88A cytochrome P450s. The enzyme has not been purified to homogeneity for kinetic studies.

Genes (3): GA3, CYP88A3, KAO2
